Automatic matches of the figure's words to Homo sapiens gene names (unchecked): STAT3, LRG1, SMAD5, SMAD1, ANGPT2, SMAD4, ENG

Caption: IL-6-dependent induction of LRG1 and proposed downstream angiopathic effector mechanisms. IL-6 induces LRG1 in endothelial cells, but not mural cells. LRG1 may then act in an autocrine loop on endothelial cells through the TGFβ receptor complex to activate canonical and non-canonical signalling that will modify endothelial cell function and induce vascular destabilising genes. In turn, the LRG1-mediated induction of angiocrine factors may result in indirect angiopathic effects on endothelial cells and mural cells. Alternatively, LRG1 may signal in a paracrine fashion directly on mural cells to drive destabilisation. Dashed lines with question marks represent speculative pathways. Created with Biorender.com.
Paper: Publisher Correction: Angiopathic activity of LRG1 is induced by the IL-6/STAT3 pathway. Athina Dritsoula, et al. Sci Rep. 2022;12:5347. PMC8964769, F6
Pathway figure: Publisher Correction: Angiopathic activity of LRG1 is induced by the IL-6/STAT3 pathway
